A KEGG ortholog group

The ortholog described above: cylicin
KEGG ortholog K28057
Symbol: CYLC

Genes in model organisms
  Homo sapiens (human): CYLC1, CYLC2
